EC 3.4.22.69: SARS coronavirus main proteinase (BRENDA) (part 5 of 9)
Reaction: TSAVLQ-/-SGFRK-NH2 and SGVTFQ-/-!GKFKK the two peptides corresponding to the two self-cleavage sites of the SARS 3C-like proteinase are the two most reactive peptide substrates. The enzyme exhibits a strong preference for substrates containing Gln at P1 position and Leu at P2 position.
IC50 in Severe acute respiratory syndrome-related coronavirus: 0.0026 mM for iguesterin [Ryu 2010]; 0.0055 mM for pristimerin [Ryu 2010]; 0.0099 mM for tingenone [Ryu 2010]; 0.0103 mM for celastrol [Ryu 2010]; 0.0217 mM for dihydrocelastrol [Ryu 2010]; 0.0235 mM for curcumin [Ryu 2010]; for 4-(3-nitrophenyl)-6-oxo-2-[(2-phenylethyl)sulfanyl]-1,6-dihydropyrimidine-5-carbonitrile (IC50 above 0.05 mM) [Ramajayam 2010]; for 4-(4-methylphenyl)-2-[(4-nitrobenzyl)sulfanyl]-6-oxo-1,6-dihydropyrimidine-5-carbonitrile (IC50 above 0.05 mM) [Ramajayam 2010]; for 6-oxo-4-phenyl-2-[(2-phenylethyl)sulfanyl]-1,6-dihydropyrimidine-5-carbonitrile (IC50 above 0.05 mM) [Ramajayam 2010]; for 2-(benzylsulfanyl)-4-(4-methylphenyl)-6-oxo-1,6-dihydropyrimidine-5-carbonitrile (IC50 above 0.05 mM) [Ramajayam 2010]; for 2-(benzylsulfanyl)-4-(3-chlorophenyl)-6-oxo-1,6-dihydropyrimidine-5-carbonitrile (IC50 above 0.05 mM) [Ramajayam 2010]; for 2-(benzylsulfanyl)-4-(4-methoxyphenyl)-6-oxo-1,6-dihydropyrimidine-5-carbonitrile (IC50 above 0.05 mM) [Ramajayam 2010]; for 2-(benzylsulfanyl)-6-oxo-4-phenyl-1,6-dihydropyrimidine-5-carbonitrile (IC50 above 0.05 mM) [Ramajayam 2010]; for 4-(4-methylphenyl)-6-oxo-2-[(2-phenylethyl)sulfanyl]-1,6-dihydropyrimidine-5-carbonitrile (IC50 above 0.05 mM) [Ramajayam 2010]; 0.0061 mM for 4-(4-chlorophenyl)-2-[(4-nitrobenzyl)sulfanyl]-6-oxo-1,6-dihydropyrimidine-5-carbonitrile [Ramajayam 2010]; 0.0106 mM for 2-[(4-nitrobenzyl)sulfanyl]-4-(3-nitrophenyl)-6-oxo-1,6-dihydropyrimidine-5-carbonitrile [Ramajayam 2010]; 0.0169 mM for 4-(4-chlorophenyl)-6-oxo-2-[(2-phenylethyl)sulfanyl]-1,6-dihydropyrimidine-5-carbonitrile [Ramajayam 2010]; 0.0203 mM for 4-(4-methoxyphenyl)-6-oxo-2-[(2-phenylethyl)sulfanyl]-1,6-dihydropyrimidine-5-carbonitrile [Ramajayam 2010]; 0.0263 mM for 4-(4-methoxyphenyl)-2-[(4-nitrobenzyl)sulfanyl]-6-oxo-1,6-dihydropyrimidine-5-carbonitrile [Ramajayam 2010]; 0.0353 mM for 2-[(4-nitrobenzyl)sulfanyl]-6-oxo-4-phenyl-1,6-dihydropyrimidine-5-carbonitrile [Ramajayam 2010]; extracts of Rheum palmatum show IC50 values between 0.014 mg/ml and 0.059 mg/ml [Luo 2009]; 0.00037 mM for 1-(2-naphthylmethyl)isatin-5-carboxamide [Li 2010]; 0.03857 mM for N-[(1Z)-3-[[3-(dimethylamino)propyl]amino]-1-[5-(3-nitrophenyl)furan-2-yl]-3-oxoprop-1-en-2-yl]-4-methylbenzamide (pH and temperature not specified in the publication) [Nguyen 2011]; 0.04139 mM for N-[(1Z)-3-[[3-(dimethylamino)propyl]amino]-1-[5-(2-nitrophenyl)furan-2-yl]-3-oxoprop-1-en-2-yl]-4-methylbenzamide (pH and temperature not specified in the publication) [Nguyen 2011]
IC50 in Severe acute respiratory syndrome-related coronavirus: 0.05835 mM for 4-([[4-cyclohexyl-5-(naphthalen-1-yl)-4H-1,2,4-triazol-3-yl]sulfanyl]methyl)-1,3-thiazol-2-amine (pH and temperature not specified in the publication) [Nguyen 2011]; 0.06279 mM for 1-[2-(dimethylamino)ethyl]-3-hydroxy-5-(4-hydroxy-3-methoxyphenyl)-4-[2-methyl-4-(2-methylpropoxy)benzoyl]-1,5-dihydro-2H-pyrrol-2-one (pH and temperature not specified in the publication) [Nguyen 2011]; 0.07709 mM for N-[(1E)-3-[(2E)-2-(4-hydroxy-3,5-dimethoxybenzylidene)hydrazinyl]-3-oxo-1-phenylprop-1-en-2-yl]benzamide (pH and temperature not specified in the publication) [Nguyen 2011]; 0.09072 mM for N-(furan-2-ylmethyl)-2-[[5-(morpholin-4-yl)-1,2,3,4-tetrahydropyrimido[4',5':4,5]thieno[2,3-c]isoquinolin-8-yl]sulfanyl]acetamide (pH and temperature not specified in the publication) [Nguyen 2011]; 0.1014 mM for 4-[(2,4-dimethyl-1,3-thiazol-5-yl)carbonyl]-3-hydroxy-1-[3-(morpholin-4-yl)propyl]-5-(3-nitrophenyl)-1,5-dihydro-2H-pyrrol-2-one (pH and temperature not specified in the publication) [Nguyen 2011]; 0.002 mM for 3-[1-(4-benzyloxyphenyl)-1H-tetrazol-5-ylthio]-4-methoxyquinolin-2-(1H)one (in 10 mM HEPES at pH 7.5, temperature not specified in the publication) [Ahn 2010]; 0.01 mM for 5,7-dichloro-4-hydroxy-3-[[1-(4-hydroxyphenyl)-1H-tetrazol-5-yl]sulfanyl]quinolin-2(1H)-one (in 10 mM HEPES at pH 7.5, temperature not specified in the publication) [Ahn 2010]; 0.01 mM for 3-[1-(4-benzyloxyphenyl)-1H-tetrazol-5-ylthio]-4-hydroxyquinolin-2-(1H)one (in 10 mM HEPES at pH 7.5, temperature not specified in the publication) [Ahn 2010]; 0.0125 mM for 4-benzyloxy-3-[1-(4-ethoxyphenyl)-1H-tetrazol-5-ylthio]quinolin-2-(1H)one (in 10 mM HEPES at pH 7.5, temperature not specified in the publication) [Ahn 2010]; 0.0125 mM for 4-benzyloxy-3-[1-(4-methoxyphenyl)-1H-tetrazol-5-ylthio]quinolin-2-(1H)one (in 10 mM HEPES at pH 7.5, temperature not specified in the publication) [Ahn 2010]; 0.0125 mM for 4-benzyloxy-3-[1-(4-benzyloxyphenyl)-1H-tetrazol-5-ylthio]quinolin-2-(1H)one (in 10 mM HEPES at pH 7.5, temperature not specified in the publication) [Ahn 2010]; 0.0125 mM for 3-[1-(4-ethoxyphenyl)-1H-tetrazol-5-ylthio]-4-hydroxyquinolin-2-(1H)one (in 10 mM HEPES at pH 7.5, temperature not specified in the publication) [Ahn 2010]; 0.0125 mM for 4-hydroxy-3-[1-(4-methoxyphenyl)-1H-tetrazol-5-ylthio]quinolin-2-(1H)one (in 10 mM HEPES at pH 7.5, temperature not specified in the publication) [Ahn 2010]; 0.0125 mM for 4-hydroxy-3-[1-(4-hydroxyphenyl)-1H-tetrazol-5-ylthio]quinolin-2-(1H)one (in 10 mM HEPES at pH 7.5, temperature not specified in the publication) [Ahn 2010]
IC50 in Severe acute respiratory syndrome-related coronavirus: 0.0125 mM for 5,7-dichloro-4-hydroxy-3-[1-(4-methoxy-phenyl)-1H-tetrazol-5-ylsulfanyl]-1H-quinolin-2-one (in 10 mM HEPES at pH 7.5, temperature not specified in the publication) [Ahn 2010]; 0.00003 mM for 5-chloropyridin-3-yl 1H-indole-4-carboxylate (pH and temperature not specified in the publication) [Turlington 2013]; 0.000051 mM for 2-(1H-benzotriazol-1-yl)-N-(biphenyl-4-yl)-N-(thiophen-3-ylmethyl)acetamide (pH and temperature not specified in the publication) [Turlington 2013]; 0.0005 mM for 5-bromopyridin-3-yl thiophene-2-carboxylate (pH and temperature not specified in the publication) [Turlington 2013]; 0.0007 mM for N-[4-(2-acetylpyridin-3-yl)phenyl]-2-(1H-benzotriazol-1-yl)-N-(thiophen-3-ylmethyl)acetamide (pH and temperature not specified in the publication) [Turlington 2013]; 0.00097 mM for 2-(1H-benzotriazol-1-yl)-N-[4-(pyridin-3-yl)phenyl]-N-(thiophen-3-ylmethyl)acetamide (pH and temperature not specified in the publication) [Turlington 2013]; 0.0015 mM for N-[(1R)-2-(tert-butylamino)-2-oxo-1-(pyridin-3-yl)ethyl]-N-(4-tert-butylphenyl)furan-2-carboxamide (pH and temperature not specified in the publication) [Turlington 2013]; 0.0015 mM for 2-(1H-benzotriazol-1-yl)-N-[4-(benzylamino)phenyl]-N-(thiophen-3-ylmethyl)acetamide (pH and temperature not specified in the publication) [Turlington 2013]; 0.002 mM for 2-(1H-benzotriazol-1-yl)-N-[4-(pyridin-4-yl)phenyl]-N-(thiophen-3-ylmethyl)acetamide (pH and temperature not specified in the publication) [Turlington 2013]; 0.0021 mM for 2-(1H-benzotriazol-1-yl)-N-[4-(methylamino)phenyl]-N-(thiophen-3-ylmethyl)acetamide (pH and temperature not specified in the publication) [Turlington 2013]; 0.0029 mM for N-[4-[(1H-benzotriazol-1-ylacetyl)(thiophen-3-ylmethyl)amino]phenyl]propanamide (pH and temperature not specified in the publication) [Turlington 2013]; 0.0034 mM for N-[4-[(1H-benzotriazol-1-ylacetyl)(thiophen-3-ylmethyl)amino]phenyl]-3-methoxypropanamide (pH and temperature not specified in the publication) [Turlington 2013]; 0.0036 mM for N-[4-[(1H-benzotriazol-1-ylacetyl)(thiophen-3-ylmethyl)amino]phenyl]-2-methylpropanamide (pH and temperature not specified in the publication) [Turlington 2013]; 0.0038 mM for N-(4-[(1H-benzotriazol-1-ylacetyl)[2-(tert-butylamino)-2-oxo-1-(thiophen-3-yl)ethyl]amino]phenyl)cyclobutanecarboxamide (pH and temperature not specified in the publication) [Turlington 2013]; 0.0041 mM for N-(4-[(1H-benzotriazol-1-ylacetyl)[2-(tert-butylamino)-2-oxo-1-(thiophen-3-yl)ethyl]amino]phenyl)-2-methylpropanamide (pH and temperature not specified in the publication) [Turlington 2013]
IC50 in Severe acute respiratory syndrome-related coronavirus: 0.0041 mM for N-[4-[(1H-benzotriazol-1-ylacetyl)(thiophen-3-ylmethyl)amino]phenyl]cyclopropanecarboxamide (pH and temperature not specified in the publication) [Turlington 2013]; 0.005 mM for (2E)-N-[2-[4-(dimethylamino)butyl]phenyl]-3-phenylprop-2-enamide (pH and temperature not specified in the publication) [Turlington 2013]; 0.0062 mM for N-[4-(acetylamino)phenyl]-2-(1H-benzotriazol-1-yl)-N-[(1R)-2-[(2-methylbutan-2-yl)amino]-1-(1-methyl-1H-pyrrol-3-yl)-2-oxoethyl]acetamide (pH and temperature not specified in the publication) [Turlington 2013]; 0.0069 mM for N-(4-[(1H-benzotriazol-1-ylacetyl)[2-(tert-butylamino)-2-oxo-1-(thiophen-3-yl)ethyl]amino]phenyl)propanamide (pH and temperature not specified in the publication) [Turlington 2013]; 0.0077 mM for N-[4-(acetylamino)phenyl]-2-(1H-benzotriazol-1-yl)-N-[2-(tert-butylamino)-2-oxo-1-(thiophen-3-yl)ethyl]acetamide (pH and temperature not specified in the publication) [Turlington 2013]; 0.0081 mM for N-[4-[(1H-benzotriazol-1-ylacetyl)(thiophen-3-ylmethyl)amino]phenyl]cyclobutanecarboxamide (pH and temperature not specified in the publication) [Turlington 2013]; 0.0091 mM for N-(4-[(1H-benzotriazol-1-ylacetyl)[2-(tert-butylamino)-2-oxo-1-(thiophen-3-yl)ethyl]amino]phenyl)cyclopropanecarboxamide (pH and temperature not specified in the publication) [Turlington 2013]; 0.0103 mM for 2-methylpropyl [4-[(1H-benzotriazol-1-ylacetyl)(thiophen-3-ylmethyl)amino]phenyl]carbamate (pH and temperature not specified in the publication) [Turlington 2013]; 0.011 mM for N-[4-(acetylamino)phenyl]-N-[2-(tert-butylamino)-2-oxo-1-(thiophen-3-yl)ethyl]-2-(4-phenyl-1H-1,2,3-triazol-1-yl)acetamide (pH and temperature not specified in the publication) [Turlington 2013]; 0.0125 mM for N-[4-(2-acetylpyrimidin-5-yl)phenyl]-2-(1H-benzotriazol-1-yl)-N-(thiophen-3-ylmethyl)acetamide (pH and temperature not specified in the publication) [Turlington 2013]; 0.013 mM for 2-(5-bromopyridin-3-yl)-1-[5-(4-chlorophenyl)furan-2-yl]ethanone (pH and temperature not specified in the publication) [Turlington 2013]; 0.0133 mM for N-[4-[(1H-benzotriazol-1-ylacetyl)(thiophen-3-ylmethyl)amino]phenyl]-2,2-dimethylpropanamide (pH and temperature not specified in the publication) [Turlington 2013]; 0.02 mM for N-(4-aminophenyl)-2-(1H-benzotriazol-1-yl)-N-[2-(tert-butylamino)-2-oxo-1-(thiophen-3-yl)ethyl]acetamide (pH and temperature not specified in the publication) [Turlington 2013]; 0.0221 mM for N-[4-[(1H-benzotriazol-1-ylacetyl)(thiophen-3-ylmethyl)amino]phenyl]cyclohexanecarboxamide (pH and temperature not specified in the publication) [Turlington 2013]
IC50 in Severe acute respiratory syndrome-related coronavirus: 0.0225 mM for N-(4-[(1H-benzotriazol-1-ylacetyl)[2-(tert-butylamino)-2-oxo-1-(thiophen-3-yl)ethyl]amino]phenyl)-2,2-dimethylpropanamide (pH and temperature not specified in the publication) [Turlington 2013]; 0.0253 mM for 2-(1H-benzotriazol-1-yl)-N-[2-(tert-butylamino)-2-oxo-1-(thiophen-3-yl)ethyl]-N-[4-[(methylsulfonyl)amino]phenyl]acetamide (pH and temperature not specified in the publication) [Turlington 2013]; 0.026 mM for N-(4-[(1H-benzotriazol-1-ylacetyl)[2-(tert-butylamino)-2-oxo-1-(thiophen-3-yl)ethyl]amino]phenyl)-1,2-oxazole-5-carboxamide (pH and temperature not specified in the publication) [Turlington 2013]; 0.000065 mM for (S)-N-((S)-1-(((S)-1-(1H-imidazol-4-yl)-3-oxopropan-2-yl)amino)-3-cyclohexyl-1-oxopropan-2-yl)-2-((S)-2-((S)-2-acetamido-3-hydroxypropanamido)propanamido)-3-methylbutanamide (enzyme mutant R188I, pH and temperature not specified in the publication) [Thanigaimalai 2013a]; 0.0006 mM for 4-((S)-2-((2S,3S)-2-((S)-2-acetamido-3-methylbutanamido)-3-(benzyloxy)butanamido)-4-methylpentanamido)-N,N-dimethyl-6-(5-nitro-1,4-dioxo-3,4-dihydrophthalazin-2(1H)-yl)-5-oxohexanamide (enzyme mutant R188I, pH and temperature not specified in the publication) [Thanigaimalai 2013a]; 0.00066 mM for (5S,8S,11S,E)-methyl 8-isobutyl-5-isopropyl-3,6,9-trioxo-11-(((S)-2-oxopyrrolidin-3-yl)methyl)-1-phenyl-2-oxa-4,7,10-triazatetradec-12-en-14-oate (enzyme mutant R188I, pH and temperature not specified in the publication) [Thanigaimalai 2013a]; 0.0017 mM for (S)-N-((S)-1-(benzo[d]thiazol-2-yl)-1-oxo-3-((S)-2-oxopyrrolidin-3-yl)propan-2-yl)-4-methyl-2-((S)-3-methyl-2-(2-phenoxyacetamido)butanamido)pentanamide (enzyme mutant R188I, pH and temperature not specified in the publication) [Thanigaimalai 2013a]; 0.0022 mM for benzyl ((S)-1-(((S)-1-(((S)-1-(benzo[d]thiazol-2-yl)-1-oxo-3-((S)-2-oxopyrrolidin-3-yl)propan-2-yl)amino)-4-methyl-1-oxopentan-2-yl)amino)-3-methyl-1-oxobutan-2-yl)carbamate (enzyme mutant R188I, pH and temperature not specified in the publication) [Thanigaimalai 2013a]; 0.0061 mM for 4-(4-chlorophenyl)-2-[(4-nitrobenzyl)sulfanyl]-6-oxo-1,6-dihydropyrimidine-5-carbonitrile (enzyme mutant R188I, pH and temperature not specified in the publication) [Thanigaimalai 2013a]; 0.0068 mM for 4-[(Z)-[1-(4-fluorophenyl)-5-oxo-3-phenyl-1,5-dihydro-4H-pyrazol-4-ylidene]methyl]benzoic acid (enzyme mutant R188I, pH and temperature not specified in the publication) [Thanigaimalai 2013a]; 0.01 mM for Bz-Ala-Val-Leu-Phe-trifluromethyl ketone (enzyme mutant R188I, pH and temperature not specified in the publication) [Thanigaimalai 2013a]
IC50 in Severe acute respiratory syndrome-related coronavirus: 0.01 mM for (S)-N-((S)-1-(benzo[d]thiazol-2-yl)-1-oxo-3-((S)-2-oxopyrrolidin-3-yl)propan-2-yl)-2-(2-((3-methoxyphenyl)amino)acetamido)-4-methylpentanamide (enzyme mutant R188I, pH and temperature not specified in the publication) [Thanigaimalai 2013a]; 0.014 mM for (S)-N-((S)-1-(benzo[d]thiazol-2-yl)-1-oxo-3-((S)-2-oxopyrrolidin-3-yl)propan-2-yl)-2-(2-((2-methoxyphenyl)amino)acetamido)-4-methylpentanamide (enzyme mutant R188I, pH and temperature not specified in the publication) [Thanigaimalai 2013a]; 0.0172 mM for 3-benzyl-1-[(6,7-dimethyl-2-oxo-1,2,3,4-tetrahydroquinolin-3-yl)methyl]-1-[2-(2-methylphenyl)ethyl]urea (enzyme mutant R188I, pH and temperature not specified in the publication) [Thanigaimalai 2013a]; 0.021 mM for benzyl ((S)-1-(((S)-1-(benzo[d]thiazol-2-yl)-1-oxo-3-((S)-2-oxopyrrolidin-3-yl)propan-2-yl)amino)-4-methyl-1-oxopentan-2-yl)carbamate (enzyme mutant R188I, pH and temperature not specified in the publication) [Thanigaimalai 2013a]; 0.024 mM for (S)-N-((S)-1-(benzo[d]thiazol-2-yl)-1-oxo-3-((S)-2-oxopyrrolidin-3-yl)propan-2-yl)-4-methyl-2-(2-phenoxyacetamido)pentanamide (enzyme mutant R188I, pH and temperature not specified in the publication) [Thanigaimalai 2013a]; 0.043 mM for (S)-N-((S)-1-(benzo[d]thiazol-2-yl)-1-oxo-3-((S)-2-oxopyrrolidin-3-yl)propan-2-yl)-2-(2-(4-methoxyphenyl)acetamido)-4-methylpentanamide (enzyme mutant R188I, pH and temperature not specified in the publication) [Thanigaimalai 2013a]; 0.0017 mM for N-[(benzyloxy)carbonyl]-L-valyl-N-[(2S)-1-(1,3-benzothiazol-2-yl)-1-oxo-3-[(3S)-2-oxopyrrolidin-3-yl]propan-2-yl]-L-leucinamide (pH and temperature not specified in the publication) [Thanigaimalai 2013b]; 0.0095 mM for N-[(benzyloxy)carbonyl]-L-valyl-N-[(2S)-1-oxo-3-[(3S)-2-oxopyrrolidin-3-yl]-1-(1,3-thiazol-2-yl)propan-2-yl]-L-leucinamide (pH and temperature not specified in the publication) [Thanigaimalai 2013b]; 0.01 mM for N-(3-methoxyphenyl)glycyl-N-[(2S)-1-(1,3-benzothiazol-2-yl)-1-oxo-3-[(3S)-2-oxopyrrolidin-3-yl]propan-2-yl]-L-leucinamide (pH and temperature not specified in the publication) [Thanigaimalai 2013b]; 0.041 mM for (2S)-2-([[(3S,4aR,8aS)-2-(4-bromobenzoyl)decahydroisoquinolin-3-yl]methyl]amino)-3-(1H-imidazol-4-yl)propanal (pH 7.5, 37°C) [Shimamoto 2015]; 0.057 mM for (2S)-2-([[(3S,4aR,8aS)-2-(4-fluorobenzoyl)decahydroisoquinolin-3-yl]methyl]amino)-3-(1H-imidazol-4-yl)propanal (pH 7.5, 37°C) [Shimamoto 2015]; 0.057 mM for (2S)-2-([[(3R,4aS,8aR)-2-(4-fluorophenyl)decahydroisoquinolin-3-yl]methyl]amino)-3-(1H-imidazol-5-yl)propanal (pH 7.7, 37°C) [Shimamoto 2015]
IC50 in Severe acute respiratory syndrome-related coronavirus: 0.063 mM for (2S)-2-([[(3S,4aR,8aS)-2-(4-bromobenzoyl)decahydroisoquinolin-3-yl]methyl]amino)-3-(1H-imidazol-5-yl)propanal (pH 7.7, 37°C) [Shimamoto 2015]; 0.068 mM for (2S)-2-([[(3S,4aR,8aS)-2-benzoyldecahydroisoquinolin-3-yl]methyl]amino)-3-(1H-imidazol-4-yl)propanal (pH 7.5, 37°C) [Shimamoto 2015]; 0.108 mM for (2S)-2-([[(3S,4aR,8aS)-2-([1,1'-biphenyl]-4-carbonyl)decahydroisoquinolin-3-yl]methyl]amino)-3-(1H-imidazol-4-yl)propanal (pH 7.5, 37°C) [Shimamoto 2015]; 0.108 mM for (2S)-2-([[(3S,4aR,8aS)-2-(biphenyl-4-ylcarbonyl)decahydroisoquinolin-3-yl]methyl]amino)-3-(1H-imidazol-5-yl)propanal (pH 7.7, 37°C) [Shimamoto 2015]; 0.135 mM for (2S)-2-([[(3S,4aR,8aS)-2-([1,1'-biphenyl]-3-carbonyl)decahydroisoquinolin-3-yl]methyl]amino)-3-(1H-imidazol-4-yl)propanal (pH 7.5, 37°C) [Shimamoto 2015]; 0.135 mM for (2S)-2-([[(3S,4aR,8aS)-2-([1,1'-biphenyl]-2-carbonyl)decahydroisoquinolin-3-yl]methyl]amino)-3-(1H-imidazol-4-yl)propanal (pH 7.5, 37°C) [Shimamoto 2015]; 0.175 mM for (2S)-2-([[(3R,4aS,8aR)-2-(4-bromobenzoyl)decahydroisoquinolin-3-yl]methyl]amino)-3-(1H-imidazol-4-yl)propanal (pH 7.5, 37°C) [Shimamoto 2015]; 0.24 mM for (2S)-2-([[(3R,4aS,8aR)-2-([1,1'-biphenyl]-4-carbonyl)decahydroisoquinolin-3-yl]methyl]amino)-3-(1H-imidazol-4-yl)propanal (pH 7.5, 37°C) [Shimamoto 2015]; 0.026 mM for N-acetyl-L-threonyl-N-[(3R,4S,4aR,8aS)-2-(4-bromobenzoyl)-3-([[(2S)-1-(1H-imidazol-4-yl)-3-oxopropan-2-yl]amino]methyl)decahydroisoquinolin-4-yl]glycinamide (pH 7.5, 37°C) [Ohnishi 2019]; 0.175 mM for N-acetyl-L-threonyl-N-[(3R,4S,4aR,8aS)-3-([[(2S)-1,1-bis(ethylsulfanyl)-3-(1H-imidazol-4-yl)propan-2-yl]amino]methyl)-2-(4-bromobenzoyl)decahydroisoquinolin-4-yl]glycinamide (pH 7.5, 37°C) [Ohnishi 2019]; 0.095 mM for (2S)-2-([[(1S,3S,4aR,8aS)-1[butyl(methyl)amino]methyl]octahydro-1H-2-benzopyran-3-yl]methylamino)-3-(1H-imidazol-4-yl)propanal (pH 7.5, 37°C, mutant enzyme R188I) [Yoshizawa 2020]; 0.1 mM for (2S)-2-([[(1S,4aR,8aS)-1-[[butyl(methyl)amino]methyl]octahydro-1H-2-benzopyran-3-yl]methyl]amino)-3-(1H-imidazol-4-yl)propanal (pH 7.5, 37°C, mutant enzyme R188I) [Yoshizawa 2020]; 0.26 mM for (2S)-2-([[(1S,3R,4aR,8aS)-1-[[butyl(methyl)amino]methyl]octahydro-1H-2-benzopyran-3-yl]methyl]amino)-3-(1H-imidazol-4-yl)propanal (pH 7.5, 37°C, mutant enzyme R188I) [Yoshizawa 2020]; 0.42 mM for (2S)-3-(1H-imidazol-4-yl)-2-([[(1S,4aR,8aS)-1-[[methyl(prop-2-en-1-yl)amino]methyl]octahydro-1H-2-benzopyran-3-yl]methyl]amino)propanal (pH 7.5, 37°C, mutant enzyme R188I) [Yoshizawa 2020]
IC50 in Severe acute respiratory syndrome-related coronavirus: 0.42 mM for (2S)-2-([[(1S,4aR,8aS)-1-[[benzyl(methyl)amino]methyl]octahydro-1H-2-benzopyran-3-yl]methyl]amino)-3-(1H-imidazol-4-yl)propanal (pH 7.5, 37°C, mutant enzyme R188I) [Yoshizawa 2020]; 0.44 mM for (2S)-2-(8[(1R,3S,4aR,8aS)-1-[[butyl(methyl)amino]methyl]octahydro-1H-2-benzopyran-3-yl]methyl]amino)-3-(1H-imidazol-4-yl)propanal (pH 7.5, 37°C, mutant enzyme R188I) [Yoshizawa 2020]; 0.78 mM for (2S)-2-([(1R,3R,4aR,8aS)-1-8[butyl(methyl)amino]methyl]octahydro-1H-2-benzopyran-3-yl]methyl]amino)-3-(1H-imidazol-4-yl)propanal (pH 7.5, 37°C, mutant enzyme R188I) [Yoshizawa 2020]; 0.03 mM for (R)-N-cinnamoyl serine(benzoyl)cyclohexylamide (pH 4.0, temperature not specified in the publication) [Konno 2017]; 0.043 mM for 1,6-di(propan-2-yl)-N-(4-[[4-(prop-2-en-1-yl)-5-sulfanylidene-4,5-dihydro-1H-1,2,4-triazol-3-yl]methyl]-1,3-thiazol-2-yl)-1H-pyrazolo[3,4-b]pyridine-4-carboxamide (mutant R188I, pH not specified in the publication, temperature not specified in the publication) [Konno 2017]; 0.065 mM for (R)-N-(E)-3',4',5'-trimethoxy-3-phenylprop-2-enoicserine(benzoyl)cyclohexylamide (pH 4.0, temperature not specified in the publication) [Konno 2017]; 0.215 mM for (S)-2-[([(3R,4aS,8aR)-2-[3-(phenylamino)-propan-1-carbonyl]decahydroisoquinolin-3-yl]methyl)amino]-3-(1H-imidazol-4-yl)-propanal (pH 7.5, 37°C) [Teruya 2016]; 0.276 mM for (S)-2-[([(3S,4aR,8aS)-2-[3-(phenylamino)-propan-1-carbonyl]decahydroisoquinolin-3-yl]methyl)amino]-3-(1H-imidazol-4-yl)-propanal (pH 7.5, 37°C) [Teruya 2016]; 0.0002 mM for Nalpha-[(2E)-3-(4-chloro-2-fluorophenyl)prop-2-enoyl]-N-[(2S)-1-oxo-3-[(3S)-2-oxopyrrolidin-3-yl]propan-2-yl]-D-phenylalaninamide (pH and temperature not specified in the publication) [Morse 2020]; 0.00104 mM for 5-(4-methylpiperidine-1-sulfonyl)-1-phenyl-1H-indole-2,3-dione (pH and temperature not specified in the publication) [Morse 2020]; 0.00118 mM for 5-(4-methylpiperidine-1-sulfonyl)-1H-indole-2,3-dione (pH and temperature not specified in the publication) [Morse 2020]; 0.0071 mM for (2E)-1-[3-(2-hydroperoxy-3-methylbut-3-en-1-yl)-2-hydroxy-4-methoxyphenyl]-3-(4-hydroxyphenyl)prop-2-en-1-one (pH and temperature not specified in the publication) [Morse 2020]; 0.0362 mM for (4E)-1,7-bis(3,4-dihydroxyphenyl)hept-4-en-3-one (pH and temperature not specified in the publication) [Morse 2020]; 0.000516 mM for 2-[(4-chlorophenyl)disulfanyl]-1,3,4-oxadiazole (pH 7.3, 37°C) [Wang 2017]; 0.000684 mM for 2-[(4-chlorophenyl)disulfanyl]pyrimidine (pH 7.3, 37°C) [Wang 2017]
IC50 in Severe acute respiratory syndrome-related coronavirus: 0.03317 mM for 3,4',5,7,8-pentahydroxyflavone (pH 6.5, 37°C) [Jo 2020]; 0.03745 mM for apigenin-7-O-rhamnoglucoside (pH 6.5, 37°C) [Jo 2020]; 0.03778 mM for 5,7-dihydroxy 4',6-dimethoxyflavone 7-rutinoside (pH 6.5, 37°C) [Jo 2020]; 0.0009 mM for tert-butyl [1-[(2S)-1-([(2S)-4-(benzylamino)-3,4-dioxo-1-[(3S)-2-oxopyrrolidin-3-yl]butan-2-yl]amino)-3-cyclopropyl-1-oxopropan-2-yl]-2-oxo-1,2-dihydropyridin-3-yl]carbamate (pH and temperature not specified in the publication) [Zhang 2020]
KM in Severe acute respiratory syndrome-related coronavirus: 0.306 mM for (Ala-Arg-Leu-Gln-NH)2-rhodamine (rate of hydrolysis measured by change in absorbance at 496 nm) [Graziano 2006a]; 61.9 mM for SWTSAVLQSGFRKWA (HPLC-based cleavage assay, measurement of fluorescence emission at 353 nm) [Tan 2005]; steady-state analysis of the solvent isotope effects on KM-value [Solowiej 2008]; 0.045 mM for [4-(4-dimethylaminophenylazo)benzoic acid]-KTSAVLQSGFRKME-5-['-(aminoethyl)amino]-naphthalenesulfonic acid [Solowiej 2008]; 0.073 mM for SITSAVLQ-p-nitrophenyl ester [Solowiej 2008]; 0.18 mM for SITSAVLQ-p-nitroanilide [Solowiej 2008]; 0.6 mM for SITSAVLQSGFRKMA [Solowiej 2008]; 0.146 mM for o-aminobenzoyl-TSAVLQSGFRY(NO2)G [Hamill 2006]; 0.03817 mM for [4-(4-dimethylaminophenylazo)benzoic acid]-KNSTLQSGLRKE-[5-[2'-(aminoethyl)amino]-naphthalenesulfonic acid] (mutant enzyme Q189A) [Chen 2006a]; 0.04938 mM for [4-(4-dimethylaminophenylazo)benzoic acid]-KNSTLQSGLRKE-[5-[2'-(aminoethyl)amino]-naphthalenesulfonic acid] (wild-type enzyme) [Chen 2006a]; 0.004 mM for o-aminobenzoyl-TSAVLQSGFRK-2,4-dinitrophenyl amide (mutant enzyme DELTA(303-306)) [Lin 2008]; 0.005 mM for o-aminobenzoyl-TSAVLQSGFRK-2,4-dinitrophenyl amide (mutant enzyme Q200E) [Lin 2008]; 0.005 mM for o-aminobenzoyl-TSAVLQSGFRK-2,4-dinitrophenyl amide (mutant enzyme Q299N) [Lin 2008]; 0.006 mM for o-aminobenzoyl-TSAVLQSGFRK-2,4-dinitrophenyl amide (mutant enzyme DELTA(304-306)) [Lin 2008]; 0.01 mM for o-aminobenzoyl-TSAVLQSGFRK-2,4-dinitrophenyl amide (mutant enzyme R298A/Q299A) [Lin 2008]; 0.01 mM for o-aminobenzoyl-TSAVLQSGFRK-2,4-dinitrophenyl amide (mutant enzyme S139A) [Lin 2008]; 0.011 mM for o-aminobenzoyl-TSAVLQSGFRK-2,4-dinitrophenyl amide (wild-type enzyme) [Lin 2008]; 0.011 mM for o-aminobenzoyl-TSAVLQSGFRK-2,4-dinitrophenyl amide (mutant enzyme R298A) [Lin 2008]; 0.012 mM for o-aminobenzoyl-TSAVLQSGFRK-2,4-dinitrophenyl amide (mutant enzyme S123a/R298A) [Lin 2008]; 0.013 mM for o-aminobenzoyl-TSAVLQSGFRK-2,4-dinitrophenyl amide (mutant enzyme DELTA(299-306)) [Lin 2008]; 0.013 mM for o-aminobenzoyl-TSAVLQSGFRK-2,4-dinitrophenyl amide (mutant enzyme R298L) [Lin 2008]; 0.013 mM for o-aminobenzoyl-TSAVLQSGFRK-2,4-dinitrophenyl amide (mutant enzyme S123A) [Lin 2008]; 0.013 mM for o-aminobenzoyl-TSAVLQSGFRK-2,4-dinitrophenyl amide (mutant enzyme S123C) [Lin 2008]; 0.014 mM for o-aminobenzoyl-TSAVLQSGFRK-2,4-dinitrophenyl amide (mutant enzyme DELTA(305-306)) [Lin 2008]; 0.015 mM for o-aminobenzoyl-TSAVLQSGFRK-2,4-dinitrophenyl amide (mutant enzyme DELTA(300-306)) [Lin 2008]
KM in Severe acute respiratory syndrome-related coronavirus: 0.016 mM for o-aminobenzoyl-TSAVLQSGFRK-2,4-dinitrophenyl amide (mutant enzyme R298K) [Lin 2008]; 0.018 mM for o-aminobenzoyl-TSAVLQSGFRK-2,4-dinitrophenyl amide (mutant enzyme Q299A) [Lin 2008]; 0.021 mM for o-aminobenzoyl-TSAVLQSGFRK-2,4-dinitrophenyl amide (mutant enzyme DELTA(297-306)) [Lin 2008]; 0.021 mM for o-aminobenzoyl-TSAVLQSGFRK-2,4-dinitrophenyl amide (mutant enzyme S139A/Q299A) [Lin 2008]; 0.022 mM for o-aminobenzoyl-TSAVLQSGFRK-2,4-dinitrophenyl amide (mutant enzyme DELTA(302-306)) [Lin 2008]; 0.03 mM for o-aminobenzoyl-TSAVLQSGFRK-2,4-dinitrophenyl amide (mutant enzyme DELTA(298-306)) [Lin 2008]; 0.03 mM for o-aminobenzoyl-TSAVLQSGFRK-2,4-dinitrophenyl amide (mutant enzyme DELTA(301-306)) [Lin 2008]; 0.037 mM for o-aminobenzoyl-TSAVLQSGFRK-2,4-dinitrophenyl amide (mutant enzyme Q299K) [Lin 2008]; 0.286 mM for TFTRLQSLENV (pH 7.3, room temperature) [Fan 2004]; 0.549 mM for FYPKLQASQAW (pH 7.3, room temperature) [Fan 2004]; 0.583 mM for SGVTFQGKFKK (pH 7.3, room temperature) [Fan 2004]; 1.15 mM for TSAVLQSGFRK-NH2 (pH 7.3, room temperature) [Fan 2004]; 1.44 mM for ATVRLQAGNAT (pH 7.3, room temperature) [Fan 2004]; 1.94 mM for PHTVLQAVGAC (pH 7.3, room temperature) [Fan 2004]; 0.0338 mM for TSAVLQSGFRK-NH2 (pH 7.5, 37°C, mutant enzyme R188I) [Akaji 2008]; 0.046 mM for GPFVDRQTAQAAGTDT-NH2 (pH 7.5, 37°C, mutant enzyme R188I) [Akaji 2008]; 0.051 mM for KVATVQSKMSD-NH2 (pH 7.5, 37°C, mutant enzyme R188I) [Akaji 2008]; 0.2226 mM for Thr-Ser-Ala-Val-Leu-Gln-p-nitroanilide (wild-type protein) [Cheng 2010]; 0.3534 mM for Thr-Ser-Ala-Val-Leu-Gln-p-nitroanilide (E166A mutant protein) [Cheng 2010]; 0.0186 mM for SAVLQMGFRK (mutant enzyme T25G, at 37°C) [Kuo 2009b]; 0.0186 mM for Ser-Ala-Val-Leu-Gln-Met-Gly-Phe-Arg-Lys (T25G mutant protein) [Kuo 2009b]; 0.0766 mM for SAVLQMGFRK (wild type enzyme, at 37°C) [Kuo 2009b]; 0.0766 mM for Ser-Ala-Val-Leu-Gln-Met-Gly-Phe-Arg-Lys (wild-type protein) [Kuo 2009b]; 0.0245 mM for Dabcyl-KTSAVLQSGFRKME-EDANS-amide (in 40 mM Tris-HCl buffer, pH 7.3, temperature not specified in the publication) [Zhu 2011]; 0.05642 mM for Dabcyl-KTSAVLQSGFRKME-EDANS (wild type enzyme, in 10 mM sodium phosphate, 10 mM sodium chloride, 1 mM EDTA, 1 mM TCEP, pH 7.4, at 25°C) [Barrila 2010]; 0.06783 mM for Dabcyl-KTSAVLQSGFRKME-EDANS (mutant enzyme N28A, in 10 mM sodium phosphate, 10 mM sodium chloride, 1 mM EDTA, 1 mM TCEP, pH 7.4, at 25°C) [Barrila 2010]; 0.0005 mM for Abz-LYQPPQTSITSAVLQSGFRK(Dnp)NH2 (in the presence of 1 M sodium sulfate, pH 7.5 in 50 mM Tris-HCl buffer with 1 mM dithiothreitol, at 25°C) [Okamoto 2010]
KM in Severe acute respiratory syndrome-related coronavirus: 0.0011 mM for Abz-SGADVLYQPPQTSITSAVLQSGFRK(Dnp)NH2 (in the presence of 1 M sodium sulfate, pH 7.5 in 50 mM Tris-HCl buffer with 1 mM dithiothreitol, at 25°C) [Okamoto 2010]; 0.0013 mM for Abz-VLQSGFRK(Dnp)NH2 (in the presence of 1 M sodium sulfate, pH 7.5 in 50 mM Tris-HCl buffer with 1 mM dithiothreitol, at 25°C) [Okamoto 2010]; 0.0013 mM for Abz-SAVLQSGFRKMAFPSGK(Dnp)NH2 (in the presence of 1 M sodium sulfate, pH 7.5 in 50 mM Tris-HCl buffer with 1 mM dithiothreitol, at 25°C) [Okamoto 2010]; 0.0016 mM for Abz-SAVLQSGK(Dnp)NH2 (in the presence of 1 M sodium sulfate, pH 7.5 in 50 mM Tris-HCl buffer with 1 mM dithiothreitol, at 25°C) [Okamoto 2010]; 0.0017 mM for Abz-LQSGFRK(Dnp)NH2 (in the presence of 1 M sodium sulfate, pH 7.5 in 50 mM Tris-HCl buffer with 1 mM dithiothreitol, at 25°C) [Okamoto 2010]; 0.002 mM for Abz-SAVLQSGFRKMAK(Dnp)NH2 (in the presence of 1 M sodium sulfate, pH 7.5 in 50 mM Tris-HCl buffer with 1 mM dithiothreitol, at 25°C) [Okamoto 2010]; 0.0024 mM for Abz-SAVLQSGFRK(Dnp)NH2 (in the presence of 1 M sodium sulfate, pH 7.5 in 50 mM Tris-HCl buffer with 1 mM dithiothreitol, at 25°C) [Okamoto 2010]; 0.011 mM for Abz-QTSITSAVLQSGFRK(Dnp)NH2 (in the presence of 1 M sodium sulfate, pH 7.5 in 50 mM Tris-HCl buffer with 1 mM dithiothreitol, at 25°C) [Okamoto 2010]; 0.0136 mM for Abz-SAVLQSGK(Dnp)NH2 (in the absence of sodium sulfate, pH 7.5 in 50 mM Tris-HCl buffer with 1 mM dithiothreitol, at 25°C) [Okamoto 2010]; 0.016 mM for Abz-SAVLQSGFRK(Dnp)NH2 (in the absence of sodium sulfate, pH 7.5 in 50 mM Tris-HCl buffer with 1 mM dithiothreitol, at 25°C) [Okamoto 2010]; 0.023 mM for Abz-LQSGFRK(Dnp)NH2 (in the absence of sodium sulfate, pH 7.5 in 50 mM Tris-HCl buffer with 1 mM dithiothreitol, at 25°C) [Okamoto 2010]; 0.033 mM for Abz-VLQSGFRK(Dnp)NH2 (in the absence of sodium sulfate, pH 7.5 in 50 mM Tris-HCl buffer with 1 mM dithiothreitol, at 25°C) [Okamoto 2010]; 0.039 mM for N-methylanthranilyl-TSAVLQSGFRK(2,4-dinitrophenyl) (pH 7.5, 30°C) [Muramatsu 2016]; 0.68 mM for Thr-Ser-Ala-Val-Leu-Gln-4-nitroanilide (mutant G11A/L141T/R298A/Q299A, pH 7.3, 37°C) [Li 2016]; 0.98 mM for Thr-Ser-Ala-Val-Leu-Gln-4-nitroanilide (wild-type, pH 7.3, 37°C) [Li 2016]

References:
[Graziano 2006a] Graziano, V.; McGrath, W.J.; DeGruccio, A.M.; Dunn, J.J.; Mangel, W.F. Enzymatic activity of the SARS coronavirus main proteinase dimer (2006), FEBS Lett., 580, 2577-2583.
[Tan 2005] Tan, J.; Verschueren, K.H.; Anand, K.; Shen, J.; Yang, M.; Xu, Y.; Rao, Z.; Bigalke, J.; Heisen, B.; Mesters, J.R.; Chen, K.; Shen, X.; Jiang, H.; Hilgenfeld, R. pH-dependent conformational flexibility of the SARS-CoV main proteinase (M(pro)) dimer: molecular dynamics simulations and multiple X-ray structure analyses (2005), J. Mol. Biol., 354, 25-40.
[Solowiej 2008] Solowiej, J.; Thomson, J.A.; Ryan, K.; Luo, C.; He, M.; Lou, J.; Murray, B.W. Steady-state and pre-steady-state kinetic evaluation of severe acute respiratory syndrome coronavirus (SARS-CoV) 3CLpro cysteine protease: development of an ion-pair model for catalysis (2008), Biochemistry, 47, 2617-2630.
[Hamill 2006] Hamill, P.; Hudson, D.; Kao, R.Y.; Chow, P.; Raj, M.; Xu, H.; Richer, M.J.; Jean, F. Development of a red-shifted fluorescence-based assay for SARS-coronavirus 3CL protease: identification of a novel class of anti-SARS agents from the tropical marine sponge Axinella corrugata (2006), Biol. Chem., 387, 1063-1074.
[Chen 2006a] Chen, L.; Li, J.; Luo, C.; Liu, H.; Xu, W.; Chen, G.; Liew, O.W.; Zhu, W.; Puah, C.M.; Shen, X.; Jiang, H. Binding interaction of quercetin-3-beta -galactoside and its synthetic derivatives with SARS-CoV 3CLpro: Structure-activity relationship studies reveal salient pharmacophore features (2006), Bioorg. Med. Chem., 14, 8295-8306.
[Lin 2008] Lin, P.Y.; Chou, C.Y.; Chang, H.C.; Hsu, W.C.; Chang, G.G. Correlation between dissociation and catalysis of SARS-CoV main protease (2008), Arch. Biochem. Biophys., 472, 34-42.
[Fan 2004] Fan, K.; Wei, P.; Feng, Q.; Chen, S.; Huang, C.; Ma, L.; Lai, B.; Pei, J.; Liu, Y.; Chen, J.; Lai, L.J. Biosynthesis, purification, and substrate specificity of severe acute respiratory syndrome coronavirus 3C-like proteinase (2004), Biol. Chem., 279, 1637-1642.
[Akaji 2008] Akaji, K.; Konno, H.; Onozuka, M.; Makino, A.; Saito, H.; Nosaka, K. Evaluation of peptide-aldehyde inhibitors using R188I mutant of SARS 3CL protease as a proteolysis-resistant mutant (2008), Bioorg. Med. Chem., 16, 9400-9408.
[Ryu 2010] Ryu, Y.B.; Park, S.J.; Kim, Y.M.; Lee, J.Y.; Seo, W.D.; Chang, J.S.; Park, K.H.; Rho, M.C.; Lee, W.S. SARS-CoV 3CLpro inhibitory effects of quinone-methide triterpenes from Tripterygium regelii (2010), Bioorg. Med. Chem. Lett., 20, 1873-1876.
[Ramajayam 2010] Ramajayam, R.; Tan, K.P.; Liu, H.G.; Liang, P.H. Synthesis, docking studies, and evaluation of pyrimidines as inhibitors of SARS-CoV 3CL protease (2010), Bioorg. Med. Chem. Lett., 20, 3569-3572.
[Cheng 2010] Cheng, S.C.; Chang, G.G.; Chou, C.Y. Mutation of Glu-166 blocks the substrate-induced dimerization of SARS coronavirus main protease (2010), Biophys. J., 98, 1327-1336.
[Luo 2009] Luo, W.; Su, X.; Gong, S.; Qin, Y.; Liu, W.; Li, J.; Yu, H.; Xu, Q. Anti-SARS coronavirus 3C-like protease effects of Rheum palmatum L. extracts (2009), Biosci. Trends, 3, 124-126.
[Kuo 2009b] Kuo, C.J.; Shih, Y.P.; Kan, D.; Liang, P.H. Engineering a novel endopeptidase based on SARS 3CL(pro) (2009), Biotechniques, 47, 1029-1032.
[Li 2010] Li, C.; Qi, Y.; Teng, X.; Yang, Z.; Wei, P.; Zhang, C.; Tan, L.; Zhou, L.; Liu, Y.; Lai, L. Maturation mechanism of severe acute respiratory syndrome (SARS) coronavirus 3C-like proteinase (2010), J. Biol. Chem., 285, 28134-28140.
[Zhu 2011] Zhu, L.; George, S.; Schmidt, M.F.; Al-Gharabli, S.I.; Rademann, J.; Hilgenfeld, R. Peptide aldehyde inhibitors challenge the substrate specificity of the SARS-coronavirus main protease (2011), Antiviral Res., 92, 204-212.
[Barrila 2010] Barrila, J.; Gabelli, S.B.; Bacha, U.; Amzel, L.M.; Freire, E. Mutation of Asn28 disrupts the dimerization and enzymatic activity of SARS 3CLpro (2010), Biochemistry, 49, 4308-4317.
[Okamoto 2010] Okamoto, D.N.; Oliveira, L.C.; Kondo, M.Y.; Cezari, M.H.; Szeltner, Z.; Juhasz, T.; Juliano, M.A.; Polgar, L.; Juliano, L.; Gouvea, I.E. Increase of SARS-CoV 3CL peptidase activity due to macromolecular crowding effects in the milieu composition (2010), Biol. Chem., 391, 1461-1468.
[Nguyen 2011] Nguyen, T.T.; Ryu, H.J.; Lee, S.H.; Hwang, S.; Breton, V.; Rhee, J.H.; Kim, D. Virtual screening identification of novel severe acute respiratory syndrome 3C-like protease inhibitors and in vitro confirmation (2011), Bioorg. Med. Chem. Lett., 21, 3088-3091.
[Ahn 2010] Ahn, T.; Kuo, C.; Liu, H.; Ha, D.; Liang, P.; Jung, Y. Synthesis and evaluation of benzoquinolinone derivatives as SARS-CoV 3CL protease inhibitors (2010), Bull. Korean Chem. Soc., 31, 87-91.
[Turlington 2013] Turlington, M.; Chun, A.; Tomar, S.; Eggler, A.; Grum-Tokars, V.; Jacobs, J.; Daniels, J.S.; Dawson, E.; Saldanha, A.; Chase, P.; Baez-Santos, Y.M.; Lindsley, C.W.; Hodder, P.; Mesecar, A.D.; Stauffer, S.R. Discovery of N-(benzo[1,2,3]triazol-1-yl)-N-(benzyl)acetamidophenyl carboxamides as severe acute respiratory syndrome coronavirus (SARS-CoV) 3CLpro inhibitors: identification of ML300 and noncovalent nanomolar inhibitors with an induced-fit binding (2013), Bioorg. Med. Chem. Lett., 23, 6172-6177.
[Thanigaimalai 2013a] Thanigaimalai, P.; Konno, S.; Yamamoto, T.; Koiwai, Y.; Taguchi, A.; Takayama, K.; Yakushiji, F.; Akaji, K.; Kiso, Y.; Kawasaki, Y.; Chen, S.E.; Naser-Tavakolian, A.; Schoen, A.; Freire, E.; Hayashi, Y. Design, synthesis, and biological evaluation of novel dipeptide-type SARS-CoV 3CL protease inhibitors: structure-activity relationship study (2013), Eur. J. Med. Chem., 65, 436-447.
[Thanigaimalai 2013b] Thanigaimalai, P.; Konno, S.; Yamamoto, T.; Koiwai, Y.; Taguchi, A.; Takayama, K.; Yakushiji, F.; Akaji, K.; Chen, S.E.; Naser-Tavakolian, A.; Schoen, A.; Freire, E.; Hayashi, Y. Development of potent dipeptide-type SARS-CoV 3CL protease inhibitors with novel P3 scaffolds: design, synthesis, biological evaluation, and docking studies (2013), Eur. J. Med. Chem., 68, 372-384.
[Shimamoto 2015] Shimamoto, Y.; Hattori, Y.; Kobayashi, K.; Teruya, K.; Sanjoh, A.; Nakagawa, A.; Yamashita, E.; Akaji, K. Fused-ring structure of decahydroisoquinoline as a novel scaffold for SARS 3CL protease inhibitor (2015), Bioorg. Med. Chem., 23, 876-890 .
[Ohnishi 2019] Ohnishi, K.; Hattori, Y.; Kobayashi, K.; Akaji, K. Evaluation of a non-prime site substituent and warheads combined with a decahydroisoquinolin scaffold as a SARS 3CL protease inhibitor (2019), Bioorg. Med. Chem., 27, 425-435 .
[Yoshizawa 2020] Yoshizawa, S.I.; Hattori, Y.; Kobayashi, K.; Akaji, K. Evaluation of an octahydroisochromene scaffold used as a novel SARS 3CL protease inhibitor (2020), Bioorg. Med. Chem., 28, 115273 .
[Konno 2017] Konno, H.; Onuma, T.; Nitanai, I.; Wakabayashi, M.; Yano, S.; Teruya, K.; Akaji, K. Synthesis and evaluation of phenylisoserine derivatives for the SARS-CoV 3CL protease inhibitor (2017), Bioorg. Med. Chem. Lett., 27, 2746-2751 .
[Teruya 2016] Teruya, K.; Hattori, Y.; Shimamoto, Y.; Kobayashi, K.; Sanjoh, A.; Nakagawa, A.; Yamashita, E.; Akaji, K. Structural basis for the development of SARS 3CL protease inhibitors from a peptide mimic to an aza-decaline scaffold (2016), Biopolymers, 106, 391-403 .
[Morse 2020] Morse, J.; Lalonde, T.; Xu, S.; Liu, W. Learning from the Past Possible urgent prevention and treatment options for severe acute respiratory infections caused by 2019-nCoV (2020), ChemBioChem, 21, 730-738 .
[Wang 2017] Wang, L.; Bao, B.B.; Song, G.Q.; Chen, C.; Zhang, X.M.; Lu, W.; Wang, Z.; Cai, Y.; Li, S.; Fu, S.; Song, F.H.; Yang, H.; Wang, J.G. Discovery of unsymmetrical aromatic disulfides as novel inhibitors of SARS-CoV main protease Chemical synthesis, biological evaluation, molecular docking and 3D-QSAR study (2017), Eur. J. Med. Chem., 137, 450-461 .
[Jo 2020] Jo, S.; Kim, S.; Shin, D.H.; Kim, M.S. Inhibition of SARS-CoV 3CL protease by flavonoids (2020), J. Enzyme Inhib. Med. Chem., 35, 145-151 .
[Muramatsu 2016] Muramatsu, T.; Takemoto, C.; Kim, Y.T.; Wang, H.; Nishii, W.; Terada, T.; Shirouzu, M.; Yokoyama, S. SARS-CoV 3CL protease cleaves its C-terminal autoprocessing site by novel subsite cooperativity (2016), Proc. Natl. Acad. Sci. USA, 113, 12997-13002 .
[Li 2016] Li, C.; Teng, X.; Qi, Y.; Tang, B.; Shi, H.; Ma, X.; Lai, L. Conformational flexibility of a short loop near the active site of the SARS-3CLpro is essential to maintain catalytic activity (2016), Sci. Rep., 6, 20918 .
[Zhang 2020] Zhang, L.; Lin, D.; Sun, X.; Curth, U.; Drosten, C.; Sauerhering, L.; Becker, S.; Rox, K.; Hilgenfeld, R. Crystal structure of SARS-CoV-2 main protease provides a basis for design of improved alpha-ketoamide inhibitors (2020), Science, 368, 409-412.